iAPECO1_1312: Transport, Inner Membrane (part 2 of 2)
Organism: Escherichia coli APEC O1
325 reactions and 233 genes.

reaction | equation | compartment | EC | gene rule | PMID
L-leucine transport via ABC system (periplasm) | ATP [cytosol] + H2O [cytosol] + L-Leucine [periplasm] → ADP [cytosol] + H+ [cytosol] + L-Leucine [cytosol] + Phosphate [cytosol] | several | - | (livF and APECO1_RS19770 and APECO1_RS19780 and APECO1_RS19800 and APECO1_RS19775) or (livF and APECO1_RS19770 and APECO1_RS19780 and APECO1_RS19785 and APECO1_RS19775) | -
L-Lyxose transport via proton symport (periplasm) | H+ [periplasm] + L-Lyxose [periplasm] → H+ [cytosol] + L-Lyxose [cytosol] | several | - | APECO1_RS22295 | -
Maltose transport via ABC system (periplasm) | ATP [cytosol] + H2O [cytosol] + Maltose [periplasm] → ADP [cytosol] + H+ [cytosol] + Maltose [cytosol] + Phosphate [cytosol] | several | 3.6.3.19 | APECO1_RS23030 and malF and malG and APECO1_RS23040 | -
Maltohexaose transport via ABC system (periplasm) | ATP [cytosol] + H2O [cytosol] + Maltohexaose [periplasm] → ADP [cytosol] + H+ [cytosol] + Maltohexaose [cytosol] + Phosphate [cytosol] | several | - | APECO1_RS23030 and malF and malG and APECO1_RS23040 | -
Maltopentaose transport via ABC system (periplasm) | ATP [cytosol] + H2O [cytosol] + Maltopentaose [periplasm] → ADP [cytosol] + H+ [cytosol] + Maltopentaose [cytosol] + Phosphate [cytosol] | several | - | APECO1_RS23030 and malF and malG and APECO1_RS23040 | -
Maltotriose transport via ABC system (periplasm) | ATP [cytosol] + H2O [cytosol] + Maltotriose [periplasm] → ADP [cytosol] + H+ [cytosol] + Maltotriose [cytosol] + Phosphate [cytosol] | several | 3.6.3 | APECO1_RS23030 and malF and malG and APECO1_RS23040 | -
Methanol reversible transport via diffusion (periplasm) | Methanol [periplasm] ⇌ Methanol [cytosol] | several | - | none (spontaneous) | -
L-methionine S-oxide transport via ABC system (periplasm) | ATP [cytosol] + H2O [cytosol] + L-Methionine Sulfoxide [periplasm] → ADP [cytosol] + H+ [cytosol] + L-Methionine Sulfoxide [cytosol] + Phosphate [cytosol] | several | - | - | -
D-mannose transport via PEP:Pyr PTS (periplasm) | D-Mannose [periplasm] + Phosphoenolpyruvate [cytosol] → D-Mannose 6-phosphate [cytosol] + Pyruvate [cytosol] | several | - | APECO1_RS09720 and APECO1_RS09725 and APECO1_RS09730 and ptsH and APECO1_RS13605 | -
D-Malate transport via proton symport (2 H) (periplasm) | 2 H+ [periplasm] + D-Malate [periplasm] → 2 H+ [cytosol] + D-Malate [cytosol] | several | - | APECO1_RS20220 | -
L-methionine R-oxide transport via ABC system (periplasm) | ATP [cytosol] + H2O [cytosol] + L-methionine-R-sulfoxide [periplasm] → ADP [cytosol] + H+ [cytosol] + L-methionine-R-sulfoxide [cytosol] + Phosphate [cytosol] | several | - | - | -
Mannose-6-phosphate transport via phosphate antiport (periplasm) | D-Mannose 6-phosphate [periplasm] + 2 Phosphate [cytosol] → D-Mannose 6-phosphate [cytosol] + 2 Phosphate [periplasm] | several | - | APECO1_RS20985 | -
Maltose transport via PEP:Pyr PTS (periplasm) | Maltose [periplasm] + Phosphoenolpyruvate [cytosol] → Maltose 6'-phosphate [cytosol] + Pyruvate [cytosol] | several | - | APECO1_RS13610 and APECO1_RS08700 and ptsH and APECO1_RS13605 | -
Melibiose transport in via antiport (periplasm) | H+ [periplasm] + Melibiose [cytosol] → H+ [cytosol] + Melibiose [periplasm] | several | - | APECO1_RS08380 | -
L-methionine transport via ABC system (periplasm) | ATP [cytosol] + H2O [cytosol] + L-Methionine [periplasm] → ADP [cytosol] + H+ [cytosol] + L-Methionine [cytosol] + Phosphate [cytosol] | several | - | APECO1_RS01045 and APECO1_RS01050 and metQ | -
D-methionine transport via ABC system (periplasm) | ATP [cytosol] + H2O [cytosol] + D-Methionine [periplasm] → ADP [cytosol] + H+ [cytosol] + D-Methionine [cytosol] + Phosphate [cytosol] | several | - | APECO1_RS01045 and APECO1_RS01050 and metQ | -
Nicotinic acid uptake (periplasm) | Nicotinate [periplasm] → Nicotinate [cytosol] | several | - | - | -
Methanesulfonate transport via ABC system (periplasm) | ATP [cytosol] + H2O [cytosol] + Methanesulfonate [periplasm] → ADP [cytosol] + H+ [cytosol] + Methanesulfonate [cytosol] + Phosphate [cytosol] | several | - | APECO1_RS04795 and APECO1_RS04780 and ssuC | -
Manganese (Mn+2) transport in via proton symport (periplasm) | H+ [periplasm] + Manganese [periplasm] → H+ [cytosol] + Manganese [cytosol] | several | - | APECO1_RS13480 | -
Mannitol transport via PEP:Pyr PTS (periplasm) | D-Mannitol [periplasm] + Phosphoenolpyruvate [cytosol] → D-Mannitol 1-phosphate [cytosol] + Pyruvate [cytosol] | several | - | APECO1_RS20585 and ptsH and APECO1_RS13605 | -
NMN transport via NMN glycohydrolase (periplasm) | H2O [cytosol] + NMN [periplasm] → H+ [cytosol] + Nicotinamide [cytosol] + Alpha-D-Ribose 5-phosphate [cytosol] | several | 3.2.2.14 | - | -
NMN permease (periplasm) | NMN [periplasm] → NMN [cytosol] | several | - | APECO1_RS03620 | -
Phenylacetaldehyde reversible transport via proton symport (periplasm) | H+ [periplasm] + Phenylacetaldehyde [periplasm] ⇌ H+ [cytosol] + Phenylacetaldehyde [cytosol] | several | - | - | -
Orotate transport via proton symport (2 H) (periplasm) | 2 H+ [periplasm] + Orotate [periplasm] → 2 H+ [cytosol] + Orotate [cytosol] | several | - | APECO1_RS20220 | -
Phosphatidate transport via ABC system (n-C12:0, periplasm) | ATP [cytosol] + H2O [cytosol] + 1,2-didodecanoyl-sn-glycerol 3-phosphate [cytosol] → ADP [cytosol] + H+ [cytosol] + 1,2-didodecanoyl-sn-glycerol 3-phosphate [periplasm] + Phosphate [cytosol] | several | - | APECO1_RS04680 | -
Phosphatidate transport via ABC system (n-C14:0, periplasm) | ATP [cytosol] + H2O [cytosol] + 1,2-ditetradecanoyl-sn-glycerol 3-phosphate [cytosol] → ADP [cytosol] + H+ [cytosol] + 1,2-ditetradecanoyl-sn-glycerol 3-phosphate [periplasm] + Phosphate [cytosol] | several | - | APECO1_RS04680 | -
Phosphatidate transport via ABC system (n-C14:1, periplasm) | ATP [cytosol] + H2O [cytosol] + 1,2-ditetradec-7-enoyl-sn-glycerol 3-phosphate [cytosol] → ADP [cytosol] + H+ [cytosol] + 1,2-ditetradec-7-enoyl-sn-glycerol 3-phosphate [periplasm] + Phosphate [cytosol] | several | - | APECO1_RS04680 | -
Phosphatidate transport via ABC system (n-C16:0, periplasm) | ATP [cytosol] + H2O [cytosol] + 1,2-dihexadecanoyl-sn-glycerol 3-phosphate [cytosol] → ADP [cytosol] + H+ [cytosol] + 1,2-dihexadecanoyl-sn-glycerol 3-phosphate [periplasm] + Phosphate [cytosol] | several | - | APECO1_RS04680 | -
Phosphatidate transport via ABC system (n-C16:1, periplasm) | ATP [cytosol] + H2O [cytosol] + 1,2-dihexadec-9-enoyl-sn-glycerol 3-phosphate [cytosol] → ADP [cytosol] + H+ [cytosol] + 1,2-dihexadec-9-enoyl-sn-glycerol 3-phosphate [periplasm] + Phosphate [cytosol] | several | - | APECO1_RS04680 | -
Phosphatidate transport via ABC system (n-C18:0, periplasm) | ATP [cytosol] + H2O [cytosol] + 1,2-dioctadecanoyl-sn-glycerol 3-phosphate [cytosol] → ADP [cytosol] + H+ [cytosol] + 1,2-dioctadecanoyl-sn-glycerol 3-phosphate [periplasm] + Phosphate [cytosol] | several | - | APECO1_RS04680 | -
Phosphatidylethanolamine transport via ABC system (n-C12:0, periplasm) | ATP [cytosol] + H2O [cytosol] + Phosphatidylethanolamine (didodecanoyl, n-C12:0) [cytosol] → ADP [cytosol] + H+ [cytosol] + Phosphatidylethanolamine (didodecanoyl, n-C12:0) [periplasm] + Phosphate [cytosol] | several | - | APECO1_RS04680 | -
Phosphatidylethanolamine transport via ABC system (n-C14:0, periplasm) | ATP [cytosol] + H2O [cytosol] + Phosphatidylethanolamine (ditetradecanoyl, n-C14:0) [cytosol] → ADP [cytosol] + H+ [cytosol] + Phosphatidylethanolamine (ditetradecanoyl, n-C14:0) [periplasm] + Phosphate [cytosol] | several | - | APECO1_RS04680 | -
Phosphatidate transport via ABC system (n-C18:1, periplasm) | ATP [cytosol] + H2O [cytosol] + 1,2-dioctadec-11-enoyl-sn-glycerol 3-phosphate [cytosol] → ADP [cytosol] + H+ [cytosol] + 1,2-dioctadec-11-enoyl-sn-glycerol 3-phosphate [periplasm] + Phosphate [cytosol] | several | - | APECO1_RS04680 | -
Phosphatidylethanolamine transport via ABC system (n-C14:1, periplasm) | ATP [cytosol] + H2O [cytosol] + Phosphatidylethanolamine (ditetradec-7-enoyl, n-C14:1) [cytosol] → ADP [cytosol] + H+ [cytosol] + Phosphatidylethanolamine (ditetradec-7-enoyl, n-C14:1) [periplasm] + Phosphate [cytosol] | several | - | APECO1_RS04680 | -
Phosphatidylethanolamine transport via ABC system (n-C16:0, periplasm) | ATP [cytosol] + H2O [cytosol] + Phosphatidylethanolamine (dihexadecanoyl, n-C16:0) [cytosol] → ADP [cytosol] + H+ [cytosol] + Phosphatidylethanolamine (dihexadecanoyl, n-C16:0) [periplasm] + Phosphate [cytosol] | several | - | APECO1_RS04680 | -
H2O transport via diffusion (periplasm) | H2O [periplasm] ⇌ H2O [cytosol] | several | - | APECO1_RS04260 (can also be spontaneous) | -
L-phenylalanine reversible transport via proton symport (periplasm) | H+ [periplasm] + L-Phenylalanine [periplasm] ⇌ H+ [cytosol] + L-Phenylalanine [cytosol] | several | - | APECO1_RS08150 or APECO1_RS00595 or APECO1_RS02775 | -
Propanal transport via channel (periplasm) | Propanal [cytosol] ⇌ Propanal [periplasm] | several | - | - | -
Protoheme transport via ABC system (periplasm) | ATP [cytosol] + H2O [cytosol] + Protoheme [cytosol] → ADP [cytosol] + H+ [cytosol] + Protoheme [periplasm] + Phosphate [cytosol] | several | 3.6.3.41 | APECO1_RS12290 and APECO1_RS12285 and APECO1_RS12280 and ccmD and APECO1_RS12270 | -
L-Prolinylglycine (Pro-Gly) transport via ABC system (periplasm) | ATP [cytosol] + H2O [cytosol] + L-Prolinylglycine [periplasm] → ADP [cytosol] + H+ [cytosol] + Phosphate [cytosol] + L-Prolinylglycine [cytosol] | several | - | APECO1_RS20330 and APECO1_RS20320 and APECO1_RS20315 and APECO1_RS20310 and APECO1_RS20305 | -
Pyridoxamine import | Pyridoxamine [periplasm] → Pyridoxamine [cytosol] | several | - | - | -
Quinate transport (periplasm) | Quinate [periplasm] ⇌ Quinate [cytosol] | several | - | - | -
Pyridoxine import | Pyridoxine [periplasm] → Pyridoxine [cytosol] | several | - | - | -
Pyridoxal import | Pyridoxal [periplasm] → Pyridoxal [cytosol] | several | - | - | -
D-tartrate transport via proton symport (3 H) (periplasm) | 3 H+ [periplasm] + D-tartrate [periplasm] → 3 H+ [cytosol] + D-tartrate [cytosol] | several | - | APECO1_RS23595 | -
L-rhamnose transport via proton symport (periplasm) | H+ [periplasm] + L-Rhamnose [periplasm] → H+ [cytosol] + L-Rhamnose [cytosol] | several | - | APECO1_RS22295 | -
D-ribose transport via ABC system (periplasm) | ATP [cytosol] + H2O [cytosol] + D-Ribose [periplasm] → ADP [cytosol] + H+ [cytosol] + Phosphate [cytosol] + D-Ribose [cytosol] | several | 3.6.3.17 | (APECO1_RS24580 and APECO1_RS24565 and APECO1_RS24570 and APECO1_RS24575) or (APECO1_RS21385 and APECO1_RS21395 and APECO1_RS21390 and APECO1_RS21380) or (APECO1_RS23415 and APECO1_RS23420 and APECO1_RS23405) | -
Putrescine transport in via proton symport | H+ [periplasm] + Putrescine [periplasm] → H+ [cytosol] + Putrescine [cytosol] | several | - | puuP or APECO1_RS03360 | -
Putrescine/ornithine antiporter (periplasm) | Ornithine [cytosol] + Putrescine [periplasm] ⇌ Ornithine [periplasm] + Putrescine [cytosol] | several | - | APECO1_RS03360 | -
Arginine/ornithine antiporter (periplasm) | L-Arginine [periplasm] + Ornithine [cytosol] ⇌ L-Arginine [cytosol] + Ornithine [periplasm] | several | - | APECO1_RS08620 | -
Arginine/agmatine antiport (periplasm) | Agmatine [cytosol] + L-Arginine [periplasm] ⇌ Agmatine [periplasm] + L-Arginine [cytosol] | several | - | APECO1_RS23555 | -
L-arginine transport out via proton antiport (cytoplasm to periplasm) | L-Arginine [cytosol] + H+ [periplasm] → L-Arginine [periplasm] + H+ [cytosol] | several | - | APECO1_RS16550 | -
L-arginine transport via ABC system (periplasm) | L-Arginine [periplasm] + ATP [cytosol] + H2O [cytosol] → ADP [cytosol] + L-Arginine [cytosol] + H+ [cytosol] + Phosphate [cytosol] | several | 3.6.3.21 | (APECO1_RS12835 and APECO1_RS12820 and APECO1_RS12815 and APECO1_RS12825) or (APECO1_RS04200 and APECO1_RS04185 and artM and APECO1_RS04205 and APECO1_RS04195) | -
Ornithine transport via ABC system (periplasm) | ATP [cytosol] + H2O [cytosol] + Ornithine [periplasm] → ADP [cytosol] + H+ [cytosol] + Ornithine [cytosol] + Phosphate [cytosol] | several | 3.6.3.21 | APECO1_RS12835 and APECO1_RS12820 and APECO1_RS12815 and APECO1_RS12825 | -
L-proline transport via ABC system (periplasm) | ATP [cytosol] + H2O [cytosol] + L-Proline [periplasm] → ADP [cytosol] + H+ [cytosol] + Phosphate [cytosol] + L-Proline [cytosol] | several | - | APECO1_RS15245 and APECO1_RS15250 and APECO1_RS15255 | -
L-proline reversible transport via proton symport (periplasm) | H+ [periplasm] + L-Proline [periplasm] ⇌ H+ [cytosol] + L-Proline [cytosol] | several | - | APECO1_RS23530 | -
Putrescine transport via ABC system (periplasm) | ATP [cytosol] + H2O [cytosol] + Putrescine [periplasm] → ADP [cytosol] + H+ [cytosol] + Phosphate [cytosol] + Putrescine [cytosol] | several | 3.6.3.31 | (APECO1_RS04155 and potG and APECO1_RS04165 and APECO1_RS04170) or (APECO1_RS05680 and APECO1_RS05675 and APECO1_RS05670 and APECO1_RS05665) or (APECO1_RS07995 and APECO1_RS08000 and APECO1_RS08005 and APECO1_RS08010) | -
D-sorbitol transport via PEP:Pyr PTS (periplasm) | Phosphoenolpyruvate [cytosol] + D-Sorbitol [periplasm] → Pyruvate [cytosol] + D-Sorbitol 6-phosphate [cytosol] | several | - | ptsH and APECO1_RS13605 and srlA and APECO1_RS15395 and srlE | -
Sucrose transport via PEP:Pyr  (periplasm) | Phosphoenolpyruvate [cytosol] + Sucrose [periplasm] → Pyruvate [cytosol] + Sucrose 6-phosphate [cytosol] | several | - | APECO1_RS13610 and APECO1_RS13660 and ptsH and APECO1_RS13605 | -
Sulfoacetate transport via ABC system (periplasm) | ATP [cytosol] + H2O [cytosol] + Sulfoacetate [periplasm] → ADP [cytosol] + H+ [cytosol] + Phosphate [cytosol] + Sulfoacetate [cytosol] | several | - | APECO1_RS04795 and APECO1_RS04780 and ssuC | -
L-serine via sodium symport (periplasm) | Sodium [periplasm] + L-Serine [periplasm] → Sodium [cytosol] + L-Serine [cytosol] | several | - | APECO1_RS17945 | -
L-serine reversible transport via proton symport (periplasm) | H+ [periplasm] + L-Serine [periplasm] ⇌ H+ [cytosol] + L-Serine [cytosol] | several | - | APECO1_RS15860 or APECO1_RS18065 | -
Shikimate transport in via proton symport (periplasm) | H+ [periplasm] + Shikimate [periplasm] → H+ [cytosol] + Shikimate [cytosol] | several | - | APECO1_RS10900 | -
Thymine transport out via proton antiport (periplasm) | H+ [periplasm] + Thymine [cytosol] → H+ [cytosol] + Thymine [periplasm] | several | - | - | -
Thymidine transport in via proton symport (periplasm) | H+ [periplasm] + Thymidine [periplasm] → H+ [cytosol] + Thymidine [cytosol] | several | - | APECO1_RS13485 or APECO1_RS16790 | -
Thymidine transport in via proton symport (periplasm) | H+ [periplasm] + Thymidine [periplasm] ⇌ H+ [cytosol] + Thymidine [cytosol] | several | - | APECO1_RS13550 | -
Taurine transport via ABC system (periplasm) | ATP [cytosol] + H2O [cytosol] + Taurine [periplasm] → ADP [cytosol] + H+ [cytosol] + Phosphate [cytosol] + Taurine [cytosol] | several | 3.6.3.36 | APECO1_RS01875 and tauB and APECO1_RS01885 | -
Thiol:disulfide reductase (DsbC) | Protein disulfide isomerase II (oxidized) [periplasm] + Fused thiol:disulfide interchange protein (reduced) [cytosol] → Protein disulfide isomerase II (reduced) [periplasm] + Fused thiol:disulfide interchange protein (oxidized) [cytosol] | several | - | APECO1_RS16425 and APECO1_RS24075 | -
Thiamine transport via ABC system (periplasm) | ATP [cytosol] + H2O [cytosol] + Thiamin [periplasm] → ADP [cytosol] + H+ [cytosol] + Phosphate [cytosol] + Thiamin [cytosol] | several | - | APECO1_RS00380 and thiP and thiQ | -
Thiol:disulfide reductase (DsbG) | Fused thiol:disulfide interchange protein (reduced) [cytosol] + Periplasmic disulfide isomerase/thiol-disulphide oxidase (oxidized) [periplasm] → Fused thiol:disulfide interchange protein (oxidized) [cytosol] + Periplasmic disulfide isomerase/thiol-disulphide oxidase (reduced) [periplasm] | several | - | APECO1_RS24075 and APECO1_RS02945 | -
Trehalose transport via PEP:Pyr PTS (periplasm) | Phosphoenolpyruvate [cytosol] + Trehalose [periplasm] → Pyruvate [cytosol] + Alpha,alpha'-Trehalose 6-phosphate [cytosol] | several | 2.7.1.69 | APECO1_RS13610 and ptsH and APECO1_RS13605 and APECO1_RS24630 | -
L-tryptophan reversible transport via proton symport (periplasm) | H+ [periplasm] + L-Tryptophan [periplasm] ⇌ H+ [cytosol] + L-Tryptophan [cytosol] | several | - | APECO1_RS18250 or APECO1_RS21190 or APECO1_RS08150 or APECO1_RS00595 | -
Na+/Proline-L symporter (periplasm) | Sodium [periplasm] + L-Proline [periplasm] → Sodium [cytosol] + L-Proline [cytosol] | several | - | APECO1_RS05140 | -
L-tyrosine reversible transport via proton symport (periplasm) | H+ [periplasm] + L-Tyrosine [periplasm] ⇌ H+ [cytosol] + L-Tyrosine [cytosol] | several | - | APECO1_RS08150 or APECO1_RS10185 or APECO1_RS00595 or APECO1_RS02775 | -
Uracil transport in via proton symport (periplasm) | H+ [periplasm] + Uracil [periplasm] ⇌ H+ [cytosol] + Uracil [cytosol] | several | - | APECO1_97 | -
Uridine transport in via proton symport (periplasm) | H+ [periplasm] + Uridine [periplasm] → H+ [cytosol] + Uridine [cytosol] | several | - | APECO1_RS13485 or APECO1_RS16790 | -
Uridine transport in via proton symport (periplasm) | H+ [periplasm] + Uridine [periplasm] ⇌ H+ [cytosol] + Uridine [cytosol] | several | - | APECO1_RS13550 | -
Xanthine reversible transport (periplasm) | Xanthine [periplasm] ⇌ Xanthine [cytosol] | several | - | - | -
L-valine transport via ABC system (periplasm) | ATP [cytosol] + H2O [cytosol] + L-Valine [periplasm] → ADP [cytosol] + H+ [cytosol] + Phosphate [cytosol] + L-Valine [cytosol] | several | - | livF and APECO1_RS19770 and APECO1_RS19780 and APECO1_RS19800 and APECO1_RS19775 | -
L-valine reversible transport via proton symport (periplasm) | H+ [periplasm] + L-Valine [periplasm] ⇌ H+ [cytosol] + L-Valine [cytosol] | several | - | APECO1_RS02040 or (APECO1_RS15270 and APECO1_RS15265) | -
Urea transport via facilitate diffusion (periplasm) | Urea [periplasm] ⇌ Urea [cytosol] | several | - | APECO1_RS22400 | -
Xanthosine transport via proton symport (periplasm) | H+ [periplasm] + Xanthosine [periplasm] ⇌ H+ [cytosol] + Xanthosine [cytosol] | several | - | APECO1_RS13550 | -
Uracil transport in via proton symport (periplasm) | H+ [periplasm] + Uracil [periplasm] → H+ [cytosol] + Uracil [cytosol] | several | - | APECO1_RS13905 | -
Xanthine transport in via proton symport (periplasm) | H+ [periplasm] + Xanthine [periplasm] → H+ [cytosol] + Xanthine [cytosol] | several | - | APECO1_RS20865 or APECO1_RS16365 | -
Pantothenate sodium symporter (periplasm) | Sodium [periplasm] + (R)-Pantothenate [periplasm] → Sodium [cytosol] + (R)-Pantothenate [cytosol] | several | - | APECO1_RS18750 | -
L-xylulose transport in via proton symport (periplasm) | H+ [periplasm] + L-Xylulose [periplasm] → H+ [cytosol] + L-Xylulose [cytosol] | several | - | yiaM and APECO1_2872 and APECO1_RS20520 | -
Na+/Propionate symporter (periplasm) | Sodium [periplasm] + Propionate (n-C3:0) [periplasm] → Sodium [cytosol] + Propionate (n-C3:0) [cytosol] | several | - | APECO1_RS05140 | -
D-xylose transport via ABC system (periplasm) | ATP [cytosol] + H2O [cytosol] + D-Xylose [periplasm] → ADP [cytosol] + H+ [cytosol] + Phosphate [cytosol] + D-Xylose [cytosol] | several | - | APECO1_RS20445 and APECO1_RS20450 and APECO1_RS20455 | -
1-deoxy-d-xyluose transport | 1-deoxy-D-xylulose [periplasm] + H+ [periplasm] → 1-deoxy-D-xylulose [cytosol] + H+ [cytosol] | several | - | - | -
4-hydroxy-L-threonine transport | 4-Hydroxy-L-threonine [periplasm] + H+ [periplasm] ⇌ 4-Hydroxy-L-threonine [cytosol] + H+ [cytosol] | several | - | APECO1_RS18065 | -
3-phenylpropionate transport via proton symport, reversible (periplasm) | H+ [periplasm] + Phenylpropanoate [periplasm] ⇌ H+ [cytosol] + Phenylpropanoate [cytosol] | several | - | APECO1_RS14380 | -
N-Acetyl-D-galactosamine transport via PEP:Pyr PTS  (periplasm) | N-Acetyl-D-galactosamine [periplasm] + Phosphoenolpyruvate [cytosol] → N Acetyl D galactosamine 6 phosphate [cytosol] + Pyruvate [cytosol] | several | - | APECO1_RS18120 and APECO1_RS18125 and APECO1_RS18130 and APECO1_RS18135 and APECO1_RS18140 | -
Phosphatidylethanolamine transport via ABC system (n-C16:1, periplasm) | ATP [cytosol] + H2O [cytosol] + Phosphatidylethanolamine (dihexadec-9enoyl, n-C16:1) [cytosol] → ADP [cytosol] + H+ [cytosol] + Phosphatidylethanolamine (dihexadec-9enoyl, n-C16:1) [periplasm] + Phosphate [cytosol] | several | - | APECO1_RS04680 | -
Phosphatidylethanolamine transport via ABC system (n-C18:0, periplasm) | ATP [cytosol] + H2O [cytosol] + Phosphatidylethanolamine (dioctadecanoyl, n-C18:0) [cytosol] → ADP [cytosol] + H+ [cytosol] + Phosphatidylethanolamine (dioctadecanoyl, n-C18:0) [periplasm] + Phosphate [cytosol] | several | - | APECO1_RS04680 | -
Phosphatidylethanolamine transport via ABC system (n-C18:1, periplasm) | ATP [cytosol] + H2O [cytosol] + Phosphatidylethanolamine (dioctadec-11-enoyl, n-C18:1) [cytosol] → ADP [cytosol] + H+ [cytosol] + Phosphatidylethanolamine (dioctadec-11-enoyl, n-C18:1) [periplasm] + Phosphate [cytosol] | several | - | APECO1_RS04680 | -
Phosphatidylglycerol transport via ABC system (n-C12:0, periplasm) | ATP [cytosol] + H2O [cytosol] + Phosphatidylglycerol (didodecanoyl, n-C12:0) [cytosol] → ADP [cytosol] + H+ [cytosol] + Phosphatidylglycerol (didodecanoyl, n-C12:0) [periplasm] + Phosphate [cytosol] | several | - | APECO1_RS04680 | -
Phosphatidylglycerol transport via ABC system (n-C14:0, periplasm) | ATP [cytosol] + H2O [cytosol] + Phosphatidylglycerol (ditetradecanoyl, n-C14:0) [cytosol] → ADP [cytosol] + H+ [cytosol] + Phosphatidylglycerol (ditetradecanoyl, n-C14:0) [periplasm] + Phosphate [cytosol] | several | - | APECO1_RS04680 | -
Phosphatidylglycerol transport via ABC system (n-C14:1, periplasm) | ATP [cytosol] + H2O [cytosol] + Phosphatidylglycerol (ditetradec-7-enoyl, n-C14:1) [cytosol] → ADP [cytosol] + H+ [cytosol] + Phosphatidylglycerol (ditetradec-7-enoyl, n-C14:1) [periplasm] + Phosphate [cytosol] | several | - | APECO1_RS04680 | -
Phosphatidylglycerol transport via ABC system (n-C16:0, periplasm) | ATP [cytosol] + H2O [cytosol] + Phosphatidylglycerol (dihexadecanoyl, n-C16:0) [cytosol] → ADP [cytosol] + H+ [cytosol] + Phosphatidylglycerol (dihexadecanoyl, n-C16:0) [periplasm] + Phosphate [cytosol] | several | - | APECO1_RS04680 | -
Phosphatidylglycerol transport via ABC system (n-C16:1, periplasm) | ATP [cytosol] + H2O [cytosol] + Phosphatidylglycerol (dihexadec-9-enoyl, n-C16:1) [cytosol] → ADP [cytosol] + H+ [cytosol] + Phosphatidylglycerol (dihexadec-9-enoyl, n-C16:1) [periplasm] + Phosphate [cytosol] | several | - | APECO1_RS04680 | -
Phosphatidylglycerol transport via ABC system (n-C18:0, periplasm) | ATP [cytosol] + H2O [cytosol] + Phosphatidylglycerol (dioctadecanoyl, n-C18:0) [cytosol] → ADP [cytosol] + H+ [cytosol] + Phosphatidylglycerol (dioctadecanoyl, n-C18:0) [periplasm] + Phosphate [cytosol] | several | - | APECO1_RS04680 | -
Phosphatidylglycerol transport via ABC system (n-C18:1, periplasm) | ATP [cytosol] + H2O [cytosol] + Phosphatidylglycerol (dioctadec-11-enoyl, n-C18:1) [cytosol] → ADP [cytosol] + H+ [cytosol] + Phosphatidylglycerol (dioctadec-11-enoyl, n-C18:1) [periplasm] + Phosphate [cytosol] | several | - | APECO1_RS04680 | -
Phosphatidylglycerophosphate transport via ABC system (n-C12:0, periplasm) | ATP [cytosol] + H2O [cytosol] + Phosphatidylglycerophosphate (didodecanoyl, n-C12:0) [cytosol] → ADP [cytosol] + H+ [cytosol] + Phosphatidylglycerophosphate (didodecanoyl, n-C12:0) [periplasm] + Phosphate [cytosol] | several | - | APECO1_RS04680 | -
Phosphatidylglycerophosphate transport via ABC system (n-C14:0, periplasm) | ATP [cytosol] + H2O [cytosol] + Phosphatidylglycerophosphate (ditetradecanoyl, n-C14:0) [cytosol] → ADP [cytosol] + H+ [cytosol] + Phosphatidylglycerophosphate (ditetradecanoyl, n-C14:0) [periplasm] + Phosphate [cytosol] | several | - | APECO1_RS04680 | -
Phosphatidylglycerophosphate transport via ABC system (n-C14:1, periplasm) | ATP [cytosol] + H2O [cytosol] + Phosphatidylglycerophosphate (ditetradec-7-enoyl, n-C14:1) [cytosol] → ADP [cytosol] + H+ [cytosol] + Phosphatidylglycerophosphate (ditetradec-7-enoyl, n-C14:1) [periplasm] + Phosphate [cytosol] | several | - | APECO1_RS04680 | -
Phosphatidylglycerophosphate transport via ABC system (n-C16:0, periplasm) | ATP [cytosol] + H2O [cytosol] + Phosphatidylglycerophosphate (dihexadecanoyl, n-C16:0) [cytosol] → ADP [cytosol] + H+ [cytosol] + Phosphatidylglycerophosphate (dihexadecanoyl, n-C16:0) [periplasm] + Phosphate [cytosol] | several | - | APECO1_RS04680 | -
Phosphatidylglycerophosphate transport via ABC system (n-C16:1, periplasm) | ATP [cytosol] + H2O [cytosol] + Phosphatidylglycerophosphate (dihexadec-9-enoyl, n-C16:1) [cytosol] → ADP [cytosol] + H+ [cytosol] + Phosphatidylglycerophosphate (dihexadec-9-enoyl, n-C16:1) [periplasm] + Phosphate [cytosol] | several | - | APECO1_RS04680 | -
Phosphatidylglycerophosphate transport via ABC system (n-C18:0, periplasm) | ATP [cytosol] + H2O [cytosol] + Phosphatidylglycerophosphate (dioctadecanoyl, n-C18:0) [cytosol] → ADP [cytosol] + H+ [cytosol] + Phosphatidylglycerophosphate (dioctadecanoyl, n-C18:0) [periplasm] + Phosphate [cytosol] | several | - | APECO1_RS04680 | -
Phosphatidylglycerophosphate transport via ABC system (n-C18:1, periplasm) | ATP [cytosol] + H2O [cytosol] + Phosphatidylglycerophosphate (dioctadec-11-enoyl, n-C18:1) [cytosol] → ADP [cytosol] + H+ [cytosol] + Phosphatidylglycerophosphate (dioctadec-11-enoyl, n-C18:1) [periplasm] + Phosphate [cytosol] | several | - | APECO1_RS04680 | -
Maltotetraose transport via ABC system (periplasm) | ATP [cytosol] + H2O [cytosol] + Maltotetraose [periplasm] → ADP [cytosol] + H+ [cytosol] + Maltotetraose [cytosol] + Phosphate [cytosol] | several | 3.6.3 | APECO1_RS23030 and malF and malG and APECO1_RS23040 | -
2-Acyl-sn-glycero-3-phosphoglycerol (n-C14:1) transporter via facilitated diffusion (periplasm) | 2-Acyl-sn-glycero-3-phosphoglycerol (n-C14:1) [periplasm] → 2-Acyl-sn-glycero-3-phosphoglycerol (n-C14:1) [cytosol] | several | - | APECO1_RS16220 | -
2-Acyl-sn-glycero-3-phosphoglycerol (n-C16:0) transporter via facilitated diffusion (periplasm) | 2-Acyl-sn-glycero-3-phosphoglycerol (n-C16:0) [periplasm] → 2-Acyl-sn-glycero-3-phosphoglycerol (n-C16:0) [cytosol] | several | - | APECO1_RS16220 | -
2-Acyl-sn-glycero-3-phosphoglycerol (n-C16:1) transporter via facilitated diffusion (periplasm) | 2-Acyl-sn-glycero-3-phosphoglycerol (n-C16:1) [periplasm] → 2-Acyl-sn-glycero-3-phosphoglycerol (n-C16:1) [cytosol] | several | - | APECO1_RS16220 | -
2-Acyl-sn-glycero-3-phosphoglycerol (n-C18:0) transporter via facilitated diffusion (periplasm) | 2-Acyl-sn-glycero-3-phosphoglycerol (n-C18:0) [periplasm] → 2-Acyl-sn-glycero-3-phosphoglycerol (n-C18:0) [cytosol] | several | - | APECO1_RS16220 | -
2-Acyl-sn-glycero-3-phosphoglycerol (n-C18:1) transporter via facilitated diffusion (periplasm) | 2-Acyl-sn-glycero-3-phosphoglycerol (n-C18:1) [periplasm] → 2-Acyl-sn-glycero-3-phosphoglycerol (n-C18:1) [cytosol] | several | - | APECO1_RS16220 | -
L-arabinose transport via ABC system (periplasm) | L-Arabinose [periplasm] + ATP [cytosol] + H2O [cytosol] → ADP [cytosol] + L-Arabinose [cytosol] + H+ [cytosol] + Phosphate [cytosol] | several | 3.6.3.17 | APECO1_RS10150 and araG and APECO1_RS10140 | -
L-arabinose transport via proton symport (periplasm) | L-Arabinose [periplasm] + H+ [periplasm] ⇌ L-Arabinose [cytosol] + H+ [cytosol] | several | - | APECO1_RS16250 | -
L-arabinose transport via proton antiport (periplasm) | L-Arabinose [cytosol] + H+ [periplasm] → L-Arabinose [periplasm] + H+ [cytosol] | several | - | APECO1_RS08380 | -
Citrate transport out via proton antiport (periplasm) | Citrate [cytosol] + H+ [periplasm] → Citrate [periplasm] + H+ [cytosol] | several | - | - | -
Citrate transport via succinate antiport (periplasm) | Citrate [periplasm] + Succinate [cytosol] → Citrate [cytosol] + Succinate [periplasm] | several | - | APECO1_RS02975 | -
Succinate transport via proton symport (2 H) (periplasm) | 2 H+ [periplasm] + Succinate [periplasm] → 2 H+ [cytosol] + Succinate [cytosol] | several | - | APECO1_RS20220 | -
Succinate transport out via proton antiport (periplasm) | H+ [periplasm] + Succinate [cytosol] → H+ [cytosol] + Succinate [periplasm] | several | - | - | -
Succintate transport via proton symport (3 H) (periplasm) | 3 H+ [periplasm] + Succinate [periplasm] → 3 H+ [cytosol] + Succinate [cytosol] | several | - | APECO1_RS23595 or APECO1_RS24085 | -
Succinate:D-tartrate antiporter (periplasm) | Succinate [cytosol] + D-tartrate [periplasm] → Succinate [periplasm] + D-tartrate [cytosol] | several | - | APECO1_RS23595 | - Closed in the default model.
Tartrate/succinate antiporter (periplasm) | Succinate [cytosol] + L-tartrate [periplasm] ⇌ Succinate [periplasm] + L-tartrate [cytosol] | several | - | APECO1_RS17825 | -
Succinate:aspartate antiporter (periplasm) | L-Aspartate [periplasm] + Succinate [cytosol] → L-Aspartate [cytosol] + Succinate [periplasm] | several | - | APECO1_RS24085 or APECO1_RS23595 or APECO1_RS03020 | - Closed in the default model.
Succinate:malate antiporter (periplasm) | L-Malate [periplasm] + Succinate [cytosol] → L-Malate [cytosol] + Succinate [periplasm] | several | - | APECO1_RS24085 or APECO1_RS23595 or APECO1_RS03020 | - Closed in the default model.
L-malate transport out via proton antiport (periplasm) | H+ [periplasm] + L-Malate [cytosol] → H+ [cytosol] + L-Malate [periplasm] | several | - | - | -
Malate transport via proton symport (2 H) (periplasm) | 2 H+ [periplasm] + L-Malate [periplasm] → 2 H+ [cytosol] + L-Malate [cytosol] | several | - | APECO1_RS20220 | -
Malate transport via proton symport (3 H) (periplasm) | 3 H+ [periplasm] + L-Malate [periplasm] → 3 H+ [cytosol] + L-Malate [cytosol] | several | - | APECO1_RS23595 or APECO1_RS24085 | -
Succinate:fumarate antiporter (periplasm) | Fumarate [periplasm] + Succinate [cytosol] → Fumarate [cytosol] + Succinate [periplasm] | several | - | APECO1_RS23595 or APECO1_RS03020 or APECO1_RS24085 | - Closed in the default model.
Lysine/Cadaverine antiporter (periplasm) | 1,5-Diaminopentane [cytosol] + H+ [periplasm] + L-Lysine [periplasm] → 1,5-Diaminopentane [periplasm] + H+ [cytosol] + L-Lysine [cytosol] | several | - | cadB | -
L-lysine transport out via proton antiport (cytoplasm to periplasm) | H+ [periplasm] + L-Lysine [cytosol] → H+ [cytosol] + L-Lysine [periplasm] | several | - | APECO1_RS16550 | -
L-lysine transport via ABC system (periplasm) | ATP [cytosol] + H2O [cytosol] + L-Lysine [periplasm] → ADP [cytosol] + H+ [cytosol] + L-Lysine [cytosol] + Phosphate [cytosol] | several | 3.6.3.21 | APECO1_RS12835 and APECO1_RS12820 and APECO1_RS12815 and APECO1_RS12825 | -
L-lysine transport in via proton symport (periplasm) | H+ [periplasm] + L-Lysine [periplasm] → H+ [cytosol] + L-Lysine [cytosol] | several | - | APECO1_RS12065 | -
L-cysteine uptake via ABC system (periplasm) | ATP [cytosol] + L-Cysteine [periplasm] + H2O [cytosol] → ADP [cytosol] + L-Cysteine [cytosol] + H+ [cytosol] + Phosphate [cytosol] | several | 3.6.3.21 | - | -
L-cysteine export via facilitated transport | L-Cysteine [cytosol] → L-Cysteine [periplasm] | several | - | APECO1_RS14575 or APECO1_RS08435 | -
L-cysteine export via ABC system (cytoplasm to periplasm) | ATP [cytosol] + L-Cysteine [cytosol] + H2O [cytosol] → ADP [cytosol] + L-Cysteine [periplasm] + H+ [cytosol] + Phosphate [cytosol] | several | 3.6.3.21 | APECO1_RS04350 and APECO1_RS04355 | -
L-carnitine/D-carnitine antiporter (periplasm) | D-Carnitine [cytosol] + L-Carnitine [periplasm] → D-Carnitine [periplasm] + L-Carnitine [cytosol] | several | - | APECO1_RS00230 | -
D-carnitine transport via ABC system (periplasm) | ATP [cytosol] + D-Carnitine [periplasm] + H2O [cytosol] → ADP [cytosol] + D-Carnitine [cytosol] + H+ [cytosol] + Phosphate [cytosol] | several | - | APECO1_RS15245 and APECO1_RS15250 and APECO1_RS15255 | -
D-carnitine outward transport (H+ antiport) | D-Carnitine [periplasm] + H+ [periplasm] ⇌ D-Carnitine [cytosol] + H+ [cytosol] | several | - | APECO1_RS23530 | -
Formate transport via proton symport (uptake only, periplasm) | Formate [periplasm] + H+ [periplasm] → Formate [cytosol] + H+ [cytosol] | several | - | APECO1_16 | -
Formate transport via diffusion (cytoplasm to periplasm) | Formate [cytosol] → Formate [periplasm] | several | - | APECO1_16 | -
Lactose transport via proton aniport (periplasm) | H+ [periplasm] + Lactose [cytosol] → H+ [cytosol] + Lactose [periplasm] | several | - | APECO1_RS12130 or APECO1_RS08380 | -
Lactose transport via proton symport (periplasm) | H+ [periplasm] + Lactose [periplasm] ⇌ H+ [cytosol] + Lactose [cytosol] | several | - | lacY | -
Glutathione export via ABC system (cytoplasm to periplasm) | ATP [cytosol] + Reduced glutathione [cytosol] + H2O [cytosol] → ADP [cytosol] + Reduced glutathione [periplasm] + H+ [cytosol] + Phosphate [cytosol] | several | - | APECO1_RS04350 and APECO1_RS04355 | -
Reduced glutathione via ABC system (periplasm) | ATP [cytosol] + Reduced glutathione [periplasm] + H2O [cytosol] → ADP [cytosol] + Reduced glutathione [cytosol] + H+ [cytosol] + Phosphate [cytosol] | several | - | APECO1_RS04025 and APECO1_1263 and APECO1_RS04035 and APECO1_RS04040 | -
Spermidine transport via ABC system (periplasm) | ATP [cytosol] + H2O [cytosol] + Spermidine [periplasm] → ADP [cytosol] + H+ [cytosol] + Phosphate [cytosol] + Spermidine [cytosol] | several | 3.6.3.31 | (APECO1_RS05680 and APECO1_RS05675 and APECO1_RS05670 and APECO1_RS05665) or (APECO1_RS07995 and APECO1_RS08000 and APECO1_RS08005 and APECO1_RS08010) | -
Spermidine transport out via proton antiport (periplasm) | H+ [periplasm] + Spermidine [cytosol] → H+ [cytosol] + Spermidine [periplasm] | several | - | APECO1_RS08590 and APECO1_RS08595 | -
L-threonine transport via ABC system (periplasm) | ATP [cytosol] + H2O [cytosol] + L-Threonine [periplasm] → ADP [cytosol] + H+ [cytosol] + Phosphate [cytosol] + L-Threonine [cytosol] | several | - | livF and APECO1_RS19770 and APECO1_RS19780 and APECO1_RS19800 and APECO1_RS19775 | -
L-threonine reversible transport via proton symport (periplasm) | H+ [periplasm] + L-Threonine [periplasm] ⇌ H+ [cytosol] + L-Threonine [cytosol] | several | - | APECO1_RS18065 | -
L-threonine efflux transport via proton antiport (periplasm) | H+ [periplasm] + L-Threonine [cytosol] → H+ [cytosol] + L-Threonine [periplasm] | several | - | APECO1_RS03950 or APECO1_RS21760 | -
L-threonine  via sodium symport (periplasm) | Sodium [periplasm] + L-Threonine [periplasm] → Sodium [cytosol] + L-Threonine [cytosol] | several | - | APECO1_RS17945 | -
D-arabinose transport via ABC system (periplasm) | D Arabinose [periplasm] + ATP [cytosol] + H2O [cytosol] → ADP [cytosol] + D Arabinose [cytosol] + H+ [cytosol] + Phosphate [cytosol] | several | - | APECO1_RS10150 and araG and APECO1_RS10140 | -
D-arabinose transport via proton symport (periplasm) | D Arabinose [periplasm] + H+ [periplasm] ⇌ D Arabinose [cytosol] + H+ [cytosol] | several | - | APECO1_RS16250 | -
D-arabinose transport via proton antiport (periplasm) | D Arabinose [cytosol] + H+ [periplasm] → D Arabinose [periplasm] + H+ [cytosol] | several | - | APECO1_RS08380 | -